SHE3 (SGD:S000000334)
Organism: Saccharomyces cerevisiae S288C
Type: Gene Ontology causal activity model

Annotated activities:
- SHE3 has mRNA binding [PMID 10212145]
- SHE3 acts in endoplasmic reticulum inheritance [PMID 14691136]
- SHE3 acts in intracellular mRNA localization (input ASH1) [PMID 28092367]
- SHE3 acts causally upstream of or within intracellular mRNA localization (transports or maintains localisation of CLB2; ends in cellular bud) [PMID 41298462]
- SHE3 acts in intracellular mRNA localization [PMID 10212145]
- SHE3 acts in mating type switching [PMID 8625407]
- SHE3 has sequence-specific mRNA binding [PMID 28092367]
Other statements:
- SHE3 (located in cellular bud tip) [PMID 11032818]
- SHE3 (located in cytoplasm) [PMID 11914276]